Model depicting BCH domain as a local modulator to sequester RhoA from inactivation by the adjacent GAP domain and possibly as a scaffold that links the RhoGAP function to RhoGEF and other effectors
The BNIP-2 and Cdc42GAP Homology (BCH) Domain of p50RhoGAP/Cdc42GAP Sequesters RhoA from Inactivation by the Adjacent GTPase-activating Protein Domain. Yi Ting Zhou, et al. Mol Biol Cell. 2010 Sep 15;21(18):3232-3246. PMC2938388, F8

Model depicting BCH domain as a local modulator to sequester RhoA from inactivation by the adjacent GAP domain and possibly as a scaffold that links the RhoGAP function to RhoGEF and other effectors. The GAP domain of p50RhoGAP inactivates RhoA and subsequently induces drastic cytoskeleton collapse and cell rounding. This cellular effect could be inhibited in cis by the N-terminal BCH domain, but not its proline-rich region (PRR), that acts via a concerted mechanism including the binding of the BCH domain to RhoA via its Rho-binding motif (RBM), thus displacing GAP domain from inhibiting RhoA, and the intramolecular interaction region 2 (IIR 2) that augments RhoA sequestration to confer complete suppression of the GAP activity (pathway 1). As the BCH domain displays distinctive Rho-binding profile from the GAP domain and is independent of the nucleotide-binding status, it could help ensure that the GTP-bound active form of Rho be effectively sequestered from inactivation by GAP. In addition, independent BCH domain could also serve as a scaffold that links RhoGEF (e.g., at least with p115RhoGEF shown in this study; pathway 2) or interfering with downstream signaling of RhoA without directly affecting Rho activity (e.g., abolishing periphery projections; pathway 3). However, how these multitude mechanisms operate, either in isolation or in concert for a dynamic regulation, awaits further investigation. See text for details.

Automatic matches of the figure's words to Homo sapiens gene names (unchecked): RASA1, SLC2A4RG, NKX2-1, RHOA
